Compound: Neuropeptide K
KEGG compound C16095

## Properties
Sequence: Asp Ala Asp Ser Ser Ile Glu Lys Gln Val Ala Leu Leu Lys Ala Leu Tyr Gly His Gly Gln Ile Ser His Lys Arg His Lys Thr Asp Ser Phe Val Gly Leu Met-NH2
Type: Peptide
Organism: Homo sapiens

## Pathways
Neuroactive ligand signaling (map04082)

## Classification
Bioactive peptides > Neuropeptides > Tachykinin

## Cross-references
PubChem: 47205405
ChEBI: 80309
NIKKAJI: J2.797.767G
